# CDC11, septin CDC11 (Saccharomyces cerevisiae S288c)

Lipid-related gene in the LIPID MAPS Proteome Database (LMP006980). Gene ID 853539. UniProt P32458.

Synonyms: PSL9
Alternate names: septin CDC11
Function: Septins are GTPases involved in cytokinesis that assemble early in the cell cycle as a patch at the incipient bud site and form a ring approximate 15 minutes before bud emergence, which transforms into an hour-glass shaped collar of cortical filaments that spans both sides of the mother-bud neck. This collar persists until just before cytokinesis, when it splits into two rings that occupy opposite sides of the neck. The septins at the bud neck serve as a structural scaffold that recruits different components involved in diverse processes at specific stages during the cell cycle. Many proteins bind asymmetrically to the septin collar. The septin assembly is regulated by protein kinases GIN4 and/or CLA4. May act by recruiting MYO1 and HOF1, a protein involved in septation, to the site of cleavage. Septins are also involved in cell morphogenesis, bud site selection, chitin deposition, cell cycle regulation, cell compartmentalization and spore wall formation. {ECO:0000269 PubMed:12665577}.
Ptm: Sumoylated during mitosis on the mother cell side of the bud neck. Sumoylation probably plays a central role in regulating septin ring disassembly during the cell cycle. {ECO:0000269 PubMed:10579719}.
Similarity: Belongs to the TRAFAC class TrmE-Era-EngA-EngB-Septin- like GTPase superfamily. Septin GTPase family. {ECO:0000305}.
Similarity: Contains 1 septin-type G (guanine nucleotide-binding) domain. {ECO:0000305}.
Subcellular Location: Membrane {ECO:0000269 PubMed:14562095}. Bud neck {ECO:0000269 PubMed:14562095}. Note=Present at the bud neck during cell division. Interacts with phosphatidylinositol 4- phosphate and phosphatidylinositol 5-phosphate (PI(4)P and PI(5)P).
Subunit: Component of the septin complex which consists of CDC3, CDC10, CDC11, CDC12 and probably SHS1 and rearranges to a cortical collar of highly ordered filaments at the mother-bud-neck. A complex formed by CDC3, CDC10, CDC11 and CDC12 is capable of forming long filaments in vitro and the components seem to be present in a 2:2:2:2 arrangement in vivo. The filaments are proposed to be formed by the end-to-end polymerization of CDC3- CDC12-CDC11 complexes with CDC10 serving as a bridge to bundle the polymers into paired filaments. Component of the GIN4 complex composed of at least BNI5, CDC3, CDC10, CDC11, CDC12, GIN4, NAP1 and SHS1. Self-associates. Interacts with BEM4, KCC4, SPR28 and SYP1. {ECO:0000269 PubMed:11165249, ECO:0000269 PubMed:12058072, ECO:0000269 PubMed:12665577, ECO:0000269 PubMed:18791237, ECO:0000269 PubMed:8885406, ECO:0000269 PubMed:9813094}.
GO function: 1-phosphatidylinositol binding (IDA); GTP binding (IDA); structural molecule activity (IDA)
GO process: maintenance of cell polarity (IC); mitotic cytokinesis (IMP); positive regulation of protein kinase activity (IDA)
GO component: ascospore wall (IDA); cellular bud neck septin ring (IDA); cytoplasmic microtubule (IDA); mating projection base (IDA); meiotic spindle (IDA); prospore membrane (IDA); septin complex (IDA); septin filament array (IDA); spindle microtubule (IDA)
Domains: Cell_div_GTP-bd; P-loop containing nucleoside triphosphate hydrolase; Septin